EC 2.7.2.3: phosphoglycerate kinase (BRENDA) (part 1 of 10)
Reaction: ATP + 3-phospho-D-glycerate = ADP + 3-phospho-D-glyceroyl phosphate
Class: Transferases > Transferring phosphorus-containing groups > Phosphotransferases with a carboxy group as acceptor
Synonyms: 3-PGK, 3-phosphoglycerate 1-phosphotransferase, 3-phosphoglycerate kinase, 3-phosphoglycerate phosphokinase, 3-phosphoglyceric acid kinase, 3-phosphoglyceric acid phosphokinase, 3-phosphoglyceric kinase, AbPGK, ATP-3-phospho-D-glycerate-1-phosphotransferase, ATP:D-3-phosphoglycerate 1-phosphotransferase, chl-PGK, glycerate 3-phosphate kinase, glycerophosphate kinase, HacPGK1, HacPGK2, HapPGK, hPGK, HsPGK, human 3-phosphoglycerate kinase, kinase (phosphorylating), phosphoglycerate, Mfer_0156, OsPGK2, P-glycerate kinase, PfPGK, PGK, PGK 1, PGK-1, pgk-B, PGK1, PGK2, PGKA, PGKase-1, PGKB, PGKC, phosphoglycerate kinase, phosphoglycerate kinase 1, phosphoglycerate kinase 2, phosphoglycerate kinase-1, phosphoglyceric acid kinase, phosphoglyceric kinase, phosphoglycerokinase, PwPGK, SjPGK, SSO0527, testis-specific phosphoglycerate kinase 2, X chromosome-linked phosphoglycerate kinase-1
BRENDA pathways: glycolysis; photosynthesis
KEGG pathways: Biosynthesis of secondary metabolites; Carbon fixation in photosynthetic organisms; Glycolysis / Gluconeogenesis; Microbial metabolism in diverse environments
MetaCyc pathways: 1-butanol autotrophic biosynthesis (engineered); Bifidobacterium shunt; Calvin-Benson-Bassham cycle; Entner-Doudoroff pathway I; formaldehyde assimilation III (dihydroxyacetone cycle); gluconeogenesis I; gluconeogenesis III; glycerol degradation to butanol; glycolysis I (from glucose 6-phosphate); glycolysis II (from fructose 6-phosphate); glycolysis III (from glucose); glycolysis IV; heterolactic fermentation; sucrose biosynthesis I (from photosynthesis); superpathway of glucose and xylose degradation

Misset, O.; Opperdoes, F.R. Simultaneous purification of hexokinase, class-I fructose-bisphosphate aldolase, triosephosphate isomerase and phosphoglycerate kinase from Trypanosoma brucei (1984), Eur. J. Biochem., 144, 475-483.
Organisms: Trypanosoma brucei
Protein: bloodstream form, stock 427
Substrates and products: ATP + 3-phospho-D-glycerate <=> ADP + 1,3-diphosphoglycerate
Cofactors: ADP; ATP (required as phosphate donor)
Metals and ions: Mg2+
Specific activity: 504 µmol/min/mg (purified enzyme)
Localisation: glycosome
Subunits: x * 46000, SDS-PAGE
Molecular weight: 46000 Da (x * 46000, SDS-PAGE)
pH optimum: 7.6 (assay at)
Temperature optimum: 25 °C (assay at)
Stability: extensive dialysis against 0.1 M Tris/HCl, pH 7.6, 1 mM DTT, 1 mM EDTA, 1 mM sodium azide, 0.2 M ammonium sulfate, stable; freezing inactivates; stable as a suspension in ammonium sulfate, 70-90% saturation
Purification: 660fold, to homogeneity

Pawluk, A.; Scopes, R.K.; Griffiths-Smith, K. Isolation and properties of the glycolytic enzymes from Zymomonas mobilis. The five enzymes from glyceraldehyde-3-phosphate dehydrogenase through to pyruvate kinase (1986), Biochem. J., 238, 275-281.
Organisms: Zymomonas mobilis
Substrates and products: ATP + 3-phospho-D-glycerate <=> ADP + 1,3-diphosphoglycerate
Cofactors: ADP; ATP (true substrate is the magnesium complexes of ATP); ATP (required as phosphate donor)
Metals and ions: Mg2+ (true substrate is the magnesium complexes of ATP)
Inhibitors (-): SO42-
KM: 1.1 mM for ATP (pH 6.5, 25°C); 1.5 mM for 3-phospho-D-glycerate (pH 6.5, 25°C)
Specific activity: 800 µmol/min/mg (purified enzyme)
Molecular weight: 44000 Da (gel filtration)
pH optimum: 6.5 (assay at)
Temperature optimum: 25 °C (assay at)

Janson, C.A.; Cleland, W.W. The inhibition of acetate, pyruvate, and 3-phosphogylcerate kinases by chromium adenosine triphosphate (1974), J. Biol. Chem., 249, 2567-2571.
Organisms: Saccharomyces cerevisiae
Protein: commercial product
Reaction and mechanism: ATP + 3-phospho-D-glycerate = ADP + 3-phospho-D-glyceroyl phosphate (random sequential mechanism)
Substrates and products: ATP + 3-phospho-D-glycerate <=> ADP + 1,3-diphosphoglycerate
Cofactors: ADP; ATP (required as phosphate donor)
Inhibitors (-): AMP; CrATP
KM: kinetics

Hashimoto, T.; Yoshikawa, H. Crystalline phosphogylcerate kinase from human erythrocytes (1962), Biochim. Biophys. Acta, 65, 355-357.
Organisms: Homo sapiens
Substrates and products: ATP + 3-phospho-D-glycerate <=> ADP + 1,3-diphosphoglycerate
Cofactors: ADP; ATP (required as phosphate donor)
Source tissue: erythrocyte
Thermal stability: PGK1 is more heat-stable than PGK2
Crystal structure: crystallization from ammonium sulfate precipitate within 10 min, recrystallization

Lin, M.; Turpin, D.H. Purification and characterization of two forms of phosphoglycerate kinase from the green algae Selenastrum minutum (1993), J. Phycol., 29, 777-786.
Organisms: Monoraphidium minutum
Protein: 2 isoforms PGK1 and PGK2, probably cytosolic and chloroplastic form
Natural substrates and products: ADP + 3-phospho-D-glyceroyl phosphate <=> ATP + 3-phospho-D-glycerate (energy charge is the most important factor in regulating the 2 forms of PGK)
Substrates and products: ATP + 3-phospho-D-glycerate <=> ADP + 1,3-diphosphoglycerate; ATP + 3-phospho-D-glycerate <=> ADP + 3-phospho-D-glyceroyl phosphate
Cofactors: ADP; ATP (required as phosphate donor)
Metals and ions: Ca2+ (can partially replace Mg2+ in activation); Cd2+ (can partially replace Mg2+ in activation); Co2+ (can partially replace Mg2+ in activation); divalent cation (descending order of activation potential Mg2+,Mn2+, Zn2+, Co2+, Cd2+, Ca2+, isozyme PGK1 is more activated than PGK2); Mg2+ (required); Mg2+ (Mg2+ most efficient activator); Mg2+ (above 10 mM inhibition of isozyme PGK1, not PGK2); Mn2+ (can partially replace Mg2+ in activation); Mn2+ (more effective for isoenzyme PGK1 than for PGK2); Zn2+ (can partially replace Mg2+ in activation); Zn2+ (more effective for isoenzyme PGK1 than for PGK2)
KM: kinetics; 0.32 mM for ATP (isozyme PGK2, pH 7.3-7.8); 0.32 mM for ATP (ATP in form of MgATP2-); 0.37 mM for ATP (isozyme PGK1, pH 7.3); 0.37 mM for ATP (ATP in form of MgATP2-); 0.46 mM for 3-phospho-D-glycerate (isozyme PGK2, pH 7.3-7.8); 0.59 mM for 3-phospho-D-glycerate (isozyme PGK1, pH 7.3)
Subunits: monomer (1 * 44000, isoenzymes PGK1 and PGK2, SDS-PAGE)
Molecular weight: 44000 Da (isoenzyme PGK1 and PGK2, gel filtration)
pH optimum: 7.3 (PGK1); 7.3-7.8 (PGK2)
Purification: isozymes PGK-1, PGK-2, to homogeneity

Keith, A.; Parson, M. Characterization of a divergent glycosomal microbody phosphoglycerate kinase from Trypanosoma brucei (1993), Mol. Biochem. Parasitol., 60, 265-272.
Organisms: Trypanosoma brucei
Protein: glycosomal isozyme 56PGK, gene PGKA; cytoplasmic isozyme
Substrates and products: ATP + 3-phospho-D-glycerate <=> ADP + 1,3-diphosphoglycerate; ATP + 3-phospho-D-glycerate <=> ADP + 3-phospho-D-glyceroyl phosphate; GTP + 3-phospho-D-glycerate -> GDP + 1,3-diphosphoglycerate (no activity); ITP + 3-phospho-D-glycerate -> IDP + 1,3-diphosphoglycerate (no activity)
Cofactors: ADP; ATP (required as phosphate donor)
Activators (+): SO42- (activation with yeast PGK, inhibition with Trypanosomal PGK)
Inhibitors (-): SO42- (activation with yeast PGK, inhibition with trypanosomal PGK)
KM: 0.12 mM for ATP (recombinant isozyme 56PGK); 0.12 mM for ATP (ATP in form of MgATP2-); 2.4 mM for 3-phospho-D-glycerate (recombinant isozyme 56PGK)
Localisation: glycosome (isozyme 56PGK, glycosomal microbody)
Cloning: gene PGKA, expression in Escherichia coli deficient mutant as a fusion protein, complementation of the mutant phenotype
Purification: recombinant from Escherichia coli, to homogeneity

Grall, M.; Srivastava, I.K.; Schmidt, M.; Garcia, A.M.; Mauel, J.; Perrin, L.H. Plasmodium falciparum: identification and purification of the phosphoglycerate kinase of the malaria parasite (1992), Exp. Parasitol., 75, 10-18.
Organisms: Plasmodium falciparum
Protein: 2 isozymes; from human erythrocytes
Natural substrates and products: ADP + 3-phospho-D-glyceroyl phosphate <=> ATP + 3-phospho-D-glycerate (key enzyme of anaerobic glycolysis in Plasmodium falciparum)
Substrates and products: ATP + 3-phospho-D-glycerate <=> ADP + 1,3-diphosphoglycerate
Cofactors: ADP; ATP (required as phosphate donor)
Subunits: monomer (1 * 48000, SDS-PAGE)
Molecular weight: 48000 Da

Schulman, M.D.; Valentino, D. Purification and characterization of phosphoglycerate kinase from Fasciola hepatica (1981), Mol. Biochem. Parasitol., 2, 309-321.
Organisms: Fasciola hepatica
Reaction and mechanism: ATP + 3-phospho-D-glycerate = ADP + 3-phospho-D-glyceroyl phosphate (sequential mechanism)
Substrates and products: ATP + 3-phospho-D-glycerate <=> ADP + 1,3-diphosphoglycerate
Cofactors: ADP; ATP (required as phosphate donor)
Inhibitors (-): 5,5'-dithiobis(2-nitrobenzoic acid) (reversible); ADP (noncompetitive with respect to ATP and 3-phospho-D-glycerate); iodoacetamide (irreversible); N-ethylmaleimide (irreversible); p-chloromercuribenzoate (reversible)
KM: 0.9 mM for ATP; 1.26 mM for 3-phospho-D-glycerate
Subunits: monomer (1 * 47900, SDS-PAGE)
Molecular weight: 47900 Da (sedimentation equilibrium method)
Purification: 375fold to homogeneity

Hass, L.F.; Caban, C.E.; Kappel, W.K.; Ottinger, W.E.; White, E.L.; Kranz, K.R.; Fritz, P.J. Rat skeletal muscle phosphoglycerate kinase: purification, characterization and comparison with the enzyme from rabbit skeletal muscle and brewers yeast (1974), Comp. Biochem. Physiol. B, 47, 879-893.
Organisms: Rattus norvegicus
Substrates and products: ATP + 3-phospho-D-glycerate <=> ADP + 1,3-diphosphoglycerate
Cofactors: ADP; ATP (required as phosphate donor)
Source tissue: skeletal muscle
Subunits: monomer (1 * 43000)
Molecular weight: 43000 Da

Watson, H.C.; Bryant, T.N.; Walker, N.P.C.; Shaw, P.J.; Wendell, P.L. The active site of yeast phosphoglycerate kinase (1977), Biochem. Soc. Trans., 5, 652-654.
Organisms: Equus caballus, Saccharomyces cerevisiae
Reaction and mechanism: ATP + 3-phospho-D-glycerate = ADP + 3-phospho-D-glyceroyl phosphate (active site structure containing 2 tryptophan residues, substrate binding) [Saccharomyces cerevisiae]
Substrates and products: ATP + 3-phospho-D-glycerate <=> ADP + 1,3-diphosphoglycerate [Saccharomyces cerevisiae, Equus caballus]
Cofactors: ADP [Saccharomyces cerevisiae, Equus caballus]; ATP (required as phosphate donor) [Saccharomyces cerevisiae, Equus caballus]
Metals and ions: divalent cation [Equus caballus]; divalent cation (Mg2+ or Mn2+) [Saccharomyces cerevisiae]; Mg2+ [Saccharomyces cerevisiae, Equus caballus]; Mn2+ (can partially replace Mg2+ in activation) [Saccharomyces cerevisiae]

Littlechild, J.A.; Davies, G.J.; Gamblin, S.J.; Watson, H.C. Phosphoglycerate kinase from the extreme thermophile Thermus thermophilus. Crystallization and preliminary X-ray data (1987), FEBS Lett., 225, 123-126.
Organisms: Thermus thermophilus, Thermus thermophilus HB8 / ATCC 27634 / DSM 579
Natural substrates and products: ADP + 3-phospho-D-glyceroyl phosphate <=> ATP + 3-phospho-D-glycerate [Thermus thermophilus, Thermus thermophilus HB8 / ATCC 27634 / DSM 579]
Substrates and products: ATP + 3-phospho-D-glycerate <=> ADP + 1,3-diphosphoglycerate [Thermus thermophilus, Thermus thermophilus HB8 / ATCC 27634 / DSM 579]
Cofactors: ADP [Thermus thermophilus]; ATP (required as phosphate donor) [Thermus thermophilus]
Subunits: x * 43000 [Thermus thermophilus]
Molecular weight: 43000 Da (x * 43000) [Thermus thermophilus]
pH optimum: 7.5 (assay at) [Thermus thermophilus]
Temperature optimum: 22 °C (assay at) [Thermus thermophilus]
Thermal stability: 85 °C (stable) [Thermus thermophilus]
Crystal structure: crystallization from ammonium sulfate precipitation with 37% w/v by hanging or sitting drop vapour diffusion method, protein solution: 4 mg/ml, PIPES buffer, pH 6.8, 10 mM MgCl2, 1 mM ATP, 10% (NH4)2SO4, 22°C, 7-14 days, high resolution X-ray diffraction structure determination and analysis, rotating camera system [Thermus thermophilus]
Cloning: partial DNA and amino acid sequence determination [Thermus thermophilus]
Purification: partial [Thermus thermophilus]

Li, Y.K.; Byers, L.D. Phosphonate inhibitors of glyceraldehyde-3-phosphate dehydrogenase and phosphoglycerate kinase (1993), Biochim. Biophys. Acta, 1164, 17-21.
Organisms: Saccharomyces cerevisiae
Substrates and products: ATP + 3-phospho-D-glycerate <=> ADP + 1,3-diphosphoglycerate
Cofactors: ADP; ATP (required as phosphate donor)
Inhibitors (-): 1,4-Bisphosphonobutane; 1,5-Bisphosphonopentane; 2-Oxo-1,4-bisphosphonobutane; 2-Oxo-1,5-bisphosphonopentane; 4-Phosphonobutyronitrile
Ki: 0.084 mM for 2-Oxo-1,4-bisphosphonobutane (pH 8.5, 27°C); 0.2 mM for 2-Oxo-1,5-bisphosphonopentane (pH 8.5, 27°C); 0.56 mM for 1,4-Bisphosphonobutane (pH 8.5, 27°C); 1.19 mM for 1,5-Bisphosphonopentane (pH 8.5, 27°C); 3.5 mM for 4-Phosphonobutyronitrile (pH 8.5, 27°C)

Davies, G.J.; Gamblin, S.J.; Littlechild, J.A.; Watson, H.C. Purification, crystallization and preliminary X-ray analysis of the 3-phosphoglycerate kinase from Bacillus stearothermophilus (1992), J. Mol. Biol., 227, 1263-1264.
Organisms: Geobacillus stearothermophilus, Geobacillus stearothermophilus NCA 1503
Protein: NCA 1503 [Geobacillus stearothermophilus, Geobacillus stearothermophilus NCA 1503]
Substrates and products: ATP + 3-phospho-D-glycerate <=> ADP + 1,3-diphosphoglycerate [Geobacillus stearothermophilus, Geobacillus stearothermophilus NCA 1503]
Cofactors: ADP [Geobacillus stearothermophilus]; ATP (required as phosphate donor) [Geobacillus stearothermophilus]
Crystal structure: hanging drop vapour phase diffusion method, 18°C, protein solution: 15 mg/ml, Tris-HCl, pH 7.0, 1 mM MgATP2-, 0.1 mM NaN3, 10% w/v polyethylene glycol 600, precipitant is 40% w/v polyethylene glycol 600, X-ray diffraction structure determination and analysis [Geobacillus stearothermophilus]

Larsson-Raznikiewicz, M.; Schierbeck, B. Activation and inhibition of the phosphoglycerate kinase reaction by ATP (1977), Biochim. Biophys. Acta, 481, 283-287.
Organisms: Saccharomyces cerevisiae
Substrates and products: ATP + 3-phospho-D-glycerate <=> ADP + 1,3-diphosphoglycerate
Cofactors: ADP; ATP (true substrate is the magnesium complexes of ATP); ATP (required as phosphate donor)
Metals and ions: Mg2+ (required); Mg2+ (true substrate is the magnesium complexes of ATP)
Activators (+): ATP4- (inhibition at high concentration, acceleration of activity at low concentrations); ATP4- (binds to the free enzyme as an inhibitor, when binding to the enzyme-MgATP2-(3-phospho-D-glycerate)complex, ATP4- acts as an activator)
Inhibitors (-): ATP4- (binds to the free enzyme as an inhibitor, when binding to the enzyme-MgATP2-(3-phospho-D-glycerate)complex, ATP4- acts as an activator)
pH optimum: 7.8 (assay at)
Temperature optimum: 25 °C (assay at)

Khamis, M.M.; Larsson-Raznikiewicz, M. Activation and inhibition of phosphoglycerate kinase by sulphate ion (1981), Biochim. Biophys. Acta, 657, 190-194.
Organisms: Saccharomyces cerevisiae
Substrates and products: ATP + 3-phospho-D-glycerate <=> ADP + 1,3-diphosphoglycerate
Cofactors: ADP; ATP (required as phosphate donor)
Activators (+): SO42- (behaves as an inhibitor at MgATP2- and 3-phospho-D-glycerate concentration below 0.5-1 mM, as an activator at higher substrate concentrations)
Inhibitors (-): SO42- (behaves as an inhibitor at MgATP2- and 3-phospho-D-glycerate concentration below 0.5-1 mM, as an activator at higher substrate concentrations)
pH optimum: 7.8 (assay at)
Temperature optimum: 25 °C (assay at)

Larsson-Raznikiewicz, M.; Arvidsson, L. Inhibition of phosphoglycerate kinase by products and product homologues (1971), Eur. J. Biochem., 22, 506-512.
Organisms: Saccharomyces cerevisiae
Protein: commercial product
Reaction and mechanism: ATP + 3-phospho-D-glycerate = ADP + 3-phospho-D-glyceroyl phosphate (rapid equilibrium random mechanism)
Substrates and products: ATP + 3-phospho-D-glycerate <=> ADP + 1,3-diphosphoglycerate
Cofactors: ADP; ATP (true substrate is the magnesium complexes of ATP); ATP (required as phosphate donor)
Inhibitors (-): ADP; ADP3- (competitive to 3-phospho-D-glycerate); AMP (above 0.5 mM noncompetitive and below 0.5 mM competitive to 3-phospho-D-glycerate, competitive to MgATP2-); AMP2- (competitive to MgATP2-, noncompetitive to 3-phospho-D-glycerate); MgADP- (competitive to 3-phospho-D-glycerate)
Ki: 0.17 mM for ADP3- (pH7.8, 25°C, versus MgATP2-, dependent on concentration of MgATP2-); 0.22 mM for ADP3- (pH7.8, 25°C, versus MgATP2-, dependent on concentration of MgATP2-); 1.5 mM for AMP2- (pH 7.8, 25°C); 1.5 mM for AMP (pH 7.8, 25°C, versus 3-phospho-D-glycerate); 2 mM for AMP (pH 7.8, 25°C, versus MgATP2-)
Source tissue: commercial product
pH optimum: 7.8 (assay at)
Temperature optimum: 25 °C (assay at)
Purification: further purification of the commercial product

Larsson-Raznikiewicz, M.; Wiksell, E. Inhibition of phosphoglycerate kinase by salicylates (1978), Biochim. Biophys. Acta, 523, 94-100.
Organisms: Saccharomyces cerevisiae
Substrates and products: ATP + 3-phospho-D-glycerate <=> ADP + 1,3-diphosphoglycerate; ATP + 3-phospho-D-glycerate <=> ADP + 3-phospho-D-glyceroyl phosphate; dATP + 3-phospho-D-glycerate -> dADP + 1,3-diphosphoglycerate; dATP + 3-phospho-D-glycerate <=> dADP + 3-phospho-D-glyceroyl phosphate
Cofactors: ADP; ATP (true substrate is the magnesium complexes of ATP); ATP (required as phosphate donor); dATP
Inhibitors (-): 2-Hydroxy-3,5-diiodobenzoate; 2-Hydroxy-5-iodobenzoate; salicylate (i.e. 2-hydroxybenzoate)
Ki: inhibition kinetics; 0.009 mM for salicylate (versus 3-phospho-D-glycerate, pH 7.8, 25°C); 0.011 mM for salicylate (versus MgATP2-, plote: slope, pH 7.8, 25°C); 0.06 mM for 2-Hydroxy-5-iodobenzoate (versus 3-phospho-D-glycerate, pH 7.8, 25°C); 0.065 mM for 2-Hydroxy-3,5-diiodobenzoate (versus 3-phospho-D-glycerate, pH 7.8, 25°C); 0.075 mM for 2-Hydroxy-3,5-diiodobenzoate (versus MgATP2-, pH 7.8, 25°C)
KM: kinetics; 0.04 mM for ATP (pH 7.8, 25°C); 0.04 mM for ATP (ATP in form of MgATP2-); 3.45 mM for dATP (pH 7.8, 25°C); 3.45 mM for dATP (ATP in form of MgdATP2-)
pH optimum: 7.8 (assay at)
Temperature optimum: 25 °C (assay at)

Boyle, H.A.; Fairbrother, W.J.; Williams, R.J.P. An NMR analysis of the binding of inhibitors to yeast phosphoglycerate kinase (1989), Eur. J. Biochem., 184, 535-543.
Organisms: Saccharomyces cerevisiae
Protein: commercial product
Substrates and products: ATP + 3-phospho-D-glycerate <=> ADP + 1,3-diphosphoglycerate
Cofactors: ADP; ATP (true substrate is the magnesium complexes of ATP); ATP (required as phosphate donor)
Metals and ions: Mg2+ (required)
Inhibitors (-): 2-(p-Sulfophenylazo)-1,8-dihydroxy-3,6-naphthalene disulfonic acid (competitive against MgATP2- and 3-phospho-D-glycerate); Hexametaphosphate (competitive against 3-phospho-D-glycerate and noncompetitive against MgATP2-); hydroxyethylidene bisphosphonic acid (competitive against MgATP2- and 3-phospho-D-glycerate); Naphthalene-1,3,6-trisulfonic acid (competitive against 3-phospho-D-glycerate and noncompetitive against MgATP2-, binding structure); suramin (competitive against MgATP2- and 3-phospho-D-glycerate)
Ki: 0.1 mM for 2-(p-Sulfophenylazo)-1,8-dihydroxy-3,6-naphthalene disulfonic acid (pH 7.5, versus 3-phospho-D-glycerate); 0.13 mM for suramin (pH 7.5, versus MgATP2-); 0.15 mM for 2-(p-Sulfophenylazo)-1,8-dihydroxy-3,6-naphthalene disulfonic acid (pH 7.5, versus MgATP2-); 0.16 mM for suramin (pH 7.5, versus 3-phospho-D-glycerate); 1.28 mM for Hexametaphosphate (pH 7.5, versus 3-phospho-D-glycerate); 5.5 mM for Naphthalene-1,3,6-trisulfonic acid (pH 7.5, versus 3-phospho-D-glycerate); 23 mM for hydroxyethylidene bisphosphonic acid (pH 7.5, versus MgATP2-); 25 mM for hydroxyethylidene bisphosphonic acid (pH 7.5, versus 3-phospho-D-glycerate)

Scopes, R.K. 3-Phosphoglycerate kinase (1973), The Enzymes, 3rd. Ed. (Boyer, P. D. , ed. ), 8, 335-351.
Organisms: Cyprinus carpio, Equus caballus, Esox sp., Frog, Homo sapiens, Oryctolagus cuniculus, Pisum sativum, Saccharomyces cerevisiae, Sus scrofa, Testudinidae
Protein: carp [Cyprinus carpio]
Reaction and mechanism: ATP + 3-phospho-D-glycerate = ADP + 3-phospho-D-glyceroyl phosphate (mechanism) [Homo sapiens, Sus scrofa, Saccharomyces cerevisiae, Oryctolagus cuniculus, Frog, Equus caballus, Cyprinus carpio, Esox sp., Testudinidae]
Natural substrates and products: ADP + 3-phospho-D-glyceroyl phosphate <=> ATP + 3-phospho-D-glycerate (responsible for production of ATP during glycolysis) [Homo sapiens, Sus scrofa, Saccharomyces cerevisiae, Oryctolagus cuniculus, Frog, Equus caballus, Cyprinus carpio, Esox sp., Testudinidae]
Substrates and products: ATP + 3-phospho-D-glycerate <=> ADP + 1,3-diphosphoglycerate [Pisum sativum]; ATP + 3-phospho-D-glycerate <=> ADP + 1,3-diphosphoglycerate (reaction equilibrium favors ATP production) [Homo sapiens, Sus scrofa, Saccharomyces cerevisiae, Oryctolagus cuniculus, Frog, Equus caballus, Cyprinus carpio, Esox sp., Testudinidae]; ATP + 3-phospho-D-glycerate <=> ADP + 3-phospho-D-glyceroyl phosphate [Oryctolagus cuniculus, Pisum sativum]; dATP + 3-phospho-D-glycerate -> dADP + 1,3-diphosphoglycerate [Sus scrofa, Saccharomyces cerevisiae, Frog, Equus caballus, Cyprinus carpio, Esox sp., Testudinidae]; dGTP + 3-phospho-D-glycerate -> dGDP + 1,3-diphosphoglycerate [Sus scrofa, Saccharomyces cerevisiae, Frog, Equus caballus, Cyprinus carpio, Esox sp., Testudinidae]; GTP + 3-phospho-D-glycerate -> GDP + 1,3-diphosphoglycerate [Homo sapiens, Sus scrofa, Saccharomyces cerevisiae, Oryctolagus cuniculus, Frog, Equus caballus, Cyprinus carpio, Esox sp., Testudinidae]; ITP + 3-phospho-D-glycerate -> IDP + 1,3-diphosphoglycerate [Homo sapiens, Sus scrofa, Saccharomyces cerevisiae, Oryctolagus cuniculus, Frog, Equus caballus, Cyprinus carpio, Esox sp., Testudinidae]; reactivity in descending order: ATP, ITP, GTP, dGTP, dATP [Homo sapiens, Sus scrofa, Saccharomyces cerevisiae, Oryctolagus cuniculus, Frog, Equus caballus, Cyprinus carpio, Esox sp., Testudinidae]; UTP + 3-phospho-D-glycerate -> UDP + 1,3-diphosphoglycerate (only traces of activity) [Homo sapiens, Sus scrofa, Saccharomyces cerevisiae, Oryctolagus cuniculus, Frog, Equus caballus, Cyprinus carpio, Esox sp., Testudinidae]
Cofactors: ADP [Homo sapiens, Sus scrofa, Saccharomyces cerevisiae, Oryctolagus cuniculus, Pisum sativum, Frog, Equus caballus, Cyprinus carpio, Esox sp., Testudinidae]; ATP (true substrate is the magnesium complexes of ATP) [Homo sapiens, Sus scrofa, Saccharomyces cerevisiae, Oryctolagus cuniculus, Frog, Equus caballus, Cyprinus carpio, Esox sp., Testudinidae]; ATP (required as phosphate donor) [Homo sapiens, Sus scrofa, Saccharomyces cerevisiae, Oryctolagus cuniculus, Pisum sativum, Frog, Equus caballus, Cyprinus carpio, Esox sp., Testudinidae]; dATP [Sus scrofa, Saccharomyces cerevisiae, Frog, Equus caballus, Cyprinus carpio, Esox sp., Testudinidae]; dGTP [Sus scrofa, Saccharomyces cerevisiae, Frog, Equus caballus, Cyprinus carpio, Esox sp., Testudinidae]; GTP [Homo sapiens, Sus scrofa, Saccharomyces cerevisiae, Oryctolagus cuniculus, Frog, Equus caballus, Cyprinus carpio, Esox sp., Testudinidae]; ITP [Homo sapiens, Sus scrofa, Saccharomyces cerevisiae, Oryctolagus cuniculus, Frog, Equus caballus, Cyprinus carpio, Esox sp., Testudinidae]; UTP [Homo sapiens, Sus scrofa, Saccharomyces cerevisiae, Oryctolagus cuniculus, Frog, Equus caballus, Cyprinus carpio, Esox sp., Testudinidae]
Metals and ions: Ca2+ (can partially replace Mg2+ in activation) [Homo sapiens, Sus scrofa, Saccharomyces cerevisiae, Oryctolagus cuniculus, Frog, Equus caballus, Cyprinus carpio, Esox sp., Testudinidae]; Ca2+ (CaATP2- is the true substrate) [Homo sapiens, Sus scrofa, Saccharomyces cerevisiae, Oryctolagus cuniculus, Frog, Equus caballus, Cyprinus carpio, Esox sp., Testudinidae]; Cd2+ (can partially replace Mg2+ in activation) [Homo sapiens, Sus scrofa, Saccharomyces cerevisiae, Oryctolagus cuniculus, Frog, Equus caballus, Cyprinus carpio, Esox sp., Testudinidae]; Cd2+ (CdATP2- is the true substrate) [Homo sapiens, Sus scrofa, Saccharomyces cerevisiae, Oryctolagus cuniculus, Frog, Equus caballus, Cyprinus carpio, Esox sp., Testudinidae]; Co2+ (can partially replace Mg2+ in activation) [Homo sapiens, Sus scrofa, Saccharomyces cerevisiae, Oryctolagus cuniculus, Frog, Equus caballus, Cyprinus carpio, Esox sp., Testudinidae]; Co2+ (CoATP2- is the true substrate) [Homo sapiens, Sus scrofa, Saccharomyces cerevisiae, Oryctolagus cuniculus, Frog, Equus caballus, Cyprinus carpio, Esox sp., Testudinidae]; divalent cation (absolute requirement) [Homo sapiens, Sus scrofa, Saccharomyces cerevisiae, Oryctolagus cuniculus, Frog, Equus caballus, Cyprinus carpio, Esox sp., Testudinidae]; Mg2+ (true substrate is the magnesium complexes of ATP) [Homo sapiens, Sus scrofa, Saccharomyces cerevisiae, Oryctolagus cuniculus, Frog, Equus caballus, Cyprinus carpio, Esox sp., Testudinidae]; no activation by Fe2+ [Homo sapiens, Sus scrofa, Saccharomyces cerevisiae, Oryctolagus cuniculus, Frog, Equus caballus, Cyprinus carpio, Esox sp., Testudinidae]; no activation by Be2+ [Homo sapiens, Sus scrofa, Saccharomyces cerevisiae, Oryctolagus cuniculus, Frog, Equus caballus, Cyprinus carpio, Esox sp., Testudinidae]; Ni2+ (can partially replace Mg2+ in activation) [Homo sapiens, Sus scrofa, Saccharomyces cerevisiae, Oryctolagus cuniculus, Frog, Equus caballus, Cyprinus carpio, Esox sp., Testudinidae]; Ni2+ (poor activator) [Homo sapiens, Sus scrofa, Saccharomyces cerevisiae, Oryctolagus cuniculus, Frog, Equus caballus, Cyprinus carpio, Esox sp., Testudinidae]; Ni2+ (NiATP2- is the true substrate) [Homo sapiens, Sus scrofa, Saccharomyces cerevisiae, Oryctolagus cuniculus, Frog, Equus caballus, Cyprinus carpio, Esox sp., Testudinidae]; Zn2+ (can partially replace Mg2+ in activation) [Homo sapiens, Sus scrofa, Saccharomyces cerevisiae, Oryctolagus cuniculus, Frog, Equus caballus, Cyprinus carpio, Esox sp., Testudinidae]; Zn2+ (ZnATP2- is the true substrate, free metal ions inhibit) [Homo sapiens, Sus scrofa, Saccharomyces cerevisiae, Oryctolagus cuniculus, Frog, Equus caballus, Cyprinus carpio, Esox sp., Testudinidae]
Inhibitors (-): 5,5'-dithiobis(2-nitrobenzoic acid) (rabbit muscle enzyme) [Cyprinus carpio, Equus caballus, Esox sp., Frog, Homo sapiens, Oryctolagus cuniculus, Saccharomyces cerevisiae, Sus scrofa, Testudinidae]; ADP (noncompetitive to ATP and competitive to 3-phospho-D-glycerate) [Saccharomyces cerevisiae]; Co2+ (CoATP2- is the true substrate) [Cyprinus carpio, Equus caballus, Esox sp., Frog, Homo sapiens, Oryctolagus cuniculus, Saccharomyces cerevisiae, Sus scrofa, Testudinidae]; heavy metal ions (rabbit muscle enzyme) [Oryctolagus cuniculus]; yeast enzyme is insensitive to thiol reagents [Cyprinus carpio, Equus caballus, Esox sp., Frog, Homo sapiens, Oryctolagus cuniculus, Saccharomyces cerevisiae, Sus scrofa, Testudinidae]; nucleoside diphosphates (inhibition of ADP formation in decreasing order: GDP, ADP, IDP) [Cyprinus carpio, Equus caballus, Esox sp., Frog, Homo sapiens, Oryctolagus cuniculus, Saccharomyces cerevisiae, Sus scrofa, Testudinidae]; nucleoside monophosphates [Cyprinus carpio, Equus caballus, Esox sp., Frog, Homo sapiens, Oryctolagus cuniculus, Saccharomyces cerevisiae, Sus scrofa, Testudinidae]; p-chloromercuribenzoate [Cyprinus carpio, Equus caballus, Esox sp., Frog, Homo sapiens, Saccharomyces cerevisiae, Sus scrofa, Testudinidae]; p-chloromercuribenzoate (rabbit muscle enzyme) [Oryctolagus cuniculus]; Zn2+ (ZnATP2- is an alternative substrate to MgATP2-, free metal ions strongly inhibit) [Cyprinus carpio, Equus caballus, Esox sp., Frog, Homo sapiens, Oryctolagus cuniculus, Saccharomyces cerevisiae, Sus scrofa, Testudinidae]
KM: pH-dependence of Km values for the substrates in forward and reverse reaction [Homo sapiens, Saccharomyces cerevisiae, Oryctolagus cuniculus]; 0.0022 mM for 3-phospho-D-glycerate (pH 7.0) [Oryctolagus cuniculus]; 0.35 mM for ATP (pH 7.0) [Oryctolagus cuniculus]; 0.35 mM for ATP (ATP in form of MgATP2-) [Oryctolagus cuniculus]; 4.1 mM for ATP (pH 7.3) [Pisum sativum]; 4.1 mM for ATP (ATP in form of MgATP2-) [Pisum sativum]; 7.6 mM for 3-phospho-D-glycerate (pH 7.3) [Pisum sativum]
Source tissue: blood [Homo sapiens]; erythrocyte [Homo sapiens]; muscle [Homo sapiens, Sus scrofa, Oryctolagus cuniculus, Frog, Equus caballus, Cyprinus carpio, Esox sp., Testudinidae]; seed [Pisum sativum]
Subunits: monomer [Sus scrofa, Frog, Equus caballus, Cyprinus carpio, Esox sp., Testudinidae]; monomer (1 * 48000, SDS-PAGE) [Oryctolagus cuniculus]; monomer (1 * 50000, SDS-PAGE) [Homo sapiens, Saccharomyces cerevisiae]; secondary and tertiary structure [Homo sapiens, Sus scrofa, Saccharomyces cerevisiae, Oryctolagus cuniculus, Frog, Equus caballus, Cyprinus carpio, Esox sp., Testudinidae]
Molecular weight: 34000-47000 Da (gel filtration, ultracentrifugation, amino acid analysis, tryptophan content) [Saccharomyces cerevisiae]; 38000-48000 Da (gel filtration, ultracentrifugation, amino acid analysis, tryptophan content) [Oryctolagus cuniculus]; 48000 Da (1 * 48000, SDS-PAGE) [Oryctolagus cuniculus]; 49000-50000 Da (gel filtration, ultracentrifugation, tryptophan content) [Homo sapiens]; 50000 Da (gel filtration, ultracentrifugation, amino acid analysis, tryptophan content) [Homo sapiens]; 50000 Da (1 * 50000, SDS-PAGE) [Saccharomyces cerevisiae]
pH optimum: 7.3 (assay at) [Pisum sativum]
pI: 4.7-4.8 (New Guinea population variant, isoelectric focusing) [Homo sapiens]; 7.9 (isoelectric focusing) [Homo sapiens]
Purification: overview: purification procedure [Oryctolagus cuniculus]

Joao, H.C.; Williams, R.J.P. The anatomy of a kinase and the control of phosphate transfer (1993), Eur. J. Biochem., 216, 1-18.
Organisms: Equus caballus, Sus scrofa, Saccharomyces cerevisiae
Protein: normal and various site-specific mutant forms [Saccharomyces cerevisiae]
Reaction and mechanism: ATP + 3-phospho-D-glycerate = ADP + 3-phospho-D-glyceroyl phosphate (mechanism) [Sus scrofa, Saccharomyces cerevisiae, Equus caballus]; ATP + 3-phospho-D-glycerate = ADP + 3-phospho-D-glyceroyl phosphate (substrate binding) [Saccharomyces cerevisiae]
Natural substrates and products: ADP + 3-phospho-D-glyceroyl phosphate <=> ATP + 3-phospho-D-glycerate (responsible for production of ATP during glycolysis) [Sus scrofa, Saccharomyces cerevisiae, Equus caballus]
Substrates and products: ATP + 3-phospho-D-glycerate <=> ADP + 1,3-diphosphoglycerate [Sus scrofa, Saccharomyces cerevisiae, Equus caballus]
Cofactors: ADP [Sus scrofa]; ADP (true substrate is the magnesium complexes of ADP) [Saccharomyces cerevisiae, Equus caballus]; ATP (true substrate is the magnesium complexes of ATP) [Sus scrofa, Saccharomyces cerevisiae, Equus caballus]; ATP (required as phosphate donor) [Sus scrofa, Saccharomyces cerevisiae, Equus caballus]
Metals and ions: KH2PO4 (inhibition at high concentration, acceleration of activity at low concentrations) [Saccharomyces cerevisiae]; Mg2+ (required) [Sus scrofa, Saccharomyces cerevisiae, Equus caballus]; Mg2+ (true substrate is the magnesium complexes of ATP) [Sus scrofa, Saccharomyces cerevisiae, Equus caballus]; NaCl (inhibition at high concentration, acceleration of activity at low concentrations) [Saccharomyces cerevisiae]; NaNO2 (inhibition at high concentration, acceleration of activity at low concentrations) [Saccharomyces cerevisiae]
Activators (+): (NH4)2SO4 (inhibition at high concentration, acceleration of activity at low concentrations) [Saccharomyces cerevisiae]; ATP4- (inhibition at high concentration, acceleration of activity at low concentrations) [Saccharomyces cerevisiae]; Sodium citrate (inhibition at high concentration, acceleration of activity at low concentrations) [Saccharomyces cerevisiae]; Sodium selenate (inhibition at high concentration, acceleration of activity at low concentrations) [Saccharomyces cerevisiae]; Sodium succinate (inhibition at high concentration, acceleration of activity at low concentrations) [Saccharomyces cerevisiae]
Inhibitors (-): (NH4)2SO4 (inhibition at high concentration, activation at low concentrations) [Saccharomyces cerevisiae]; 1,3-bisphosphoglycerate [Equus caballus, Saccharomyces cerevisiae, Sus scrofa]; 3-phospho-D-glycerate [Equus caballus, Saccharomyces cerevisiae, Sus scrofa]; ATP4- [Equus caballus, Sus scrofa]; ATP4- (inhibition at high concentration, acceleration of activity at low concentrations) [Saccharomyces cerevisiae]; gallic acid [Equus caballus, Saccharomyces cerevisiae, Sus scrofa]; inositol triphosphate [Equus caballus, Saccharomyces cerevisiae, Sus scrofa]; KH2PO4 (inhibition at high concentration, activation at low concentrations) [Saccharomyces cerevisiae]; MK-401 [Equus caballus, Saccharomyces cerevisiae, Sus scrofa]; NaCl (inhibition at high concentration, acceleration of activity at low concentrations) [Saccharomyces cerevisiae]; NaNO2 (inhibition at high concentration, activation at low concentrations) [Saccharomyces cerevisiae]; phosphate [Equus caballus, Saccharomyces cerevisiae, Sus scrofa]; SO42- [Equus caballus, Saccharomyces cerevisiae, Sus scrofa]; Sodium citrate (inhibition at high concentration, activation at low concentrations) [Saccharomyces cerevisiae]; Sodium selenate (inhibition at high concentration, activation at low concentrations) [Saccharomyces cerevisiae]; Sodium succinate (inhibition at high concentration, activation at low concentrations) [Saccharomyces cerevisiae]; sulphasalazine [Equus caballus, Saccharomyces cerevisiae, Sus scrofa]; [Co(CN)6]3- [Equus caballus, Saccharomyces cerevisiae, Sus scrofa]; [Fe(CN)6]3- [Equus caballus, Saccharomyces cerevisiae, Sus scrofa]; [Fe(CN)6]4- [Equus caballus, Saccharomyces cerevisiae, Sus scrofa]
KM: kinetics [Sus scrofa, Saccharomyces cerevisiae, Equus caballus]
Subunits: overview: structure functioin relationship [Saccharomyces cerevisiae, Equus caballus]
Thermal stability: thermal analysis [Saccharomyces cerevisiae]